Reaction: N-[(R)-3-Hydroxybutyryl]-L-glutamyl-L-leucyl-6-aminohexanyl-L-aspartyl-D-leucyl-L-leucyl-N-acetylcysteamine thioester <-> H2O + N-Acetylcysteamine + Surfactin containing 6-Aminohexanoic acid (3/4) (SABIO-RK)
MetaNetX Reaction: MNXR132363

Bacillus subtilis: Thiolester hydrolases (EC 3.1.2), srfAD (Q08788). Source: Characterization of the surfactin synthetase C-terminal thioesterase domain as a cyclic depsipeptide synthase (PMID 12416979).
  N-[(R)-3-Hydroxybutyryl]-L-glutamyl-L-leucyl-6-aminohexanyl-L-aspartyl-D-leucyl-L-leucyl-N-acetylcysteamine thioester => H2O + N-Acetylcysteamine + Surfactin containing 6-Aminohexanoic acid (3/4)